Automatic matches of the figure's words to Homo sapiens gene names (unchecked): BCL6, FABP3, B3GNT2, GK2, FOXP3, RBMS1, ADD2
Automatic matches of the figure's words to Mus musculus gene names (unchecked): Bcl6, Fabp3, B3gnt2, Gk2, Foxp3, Rbms1, Add2

Caption: The mechanisms of accelerated aging triggering PD. The red genes are PD biomarkers, the green genes are aging biomarkers, the orange gene is the most important network node, and the blue genes are the top significant network nodes with the top highest betweenness. The blue arrows represent the links with PPAR signaling pathway, the black arrows represent the links with energy metabolism, the red arrows represent the links with ion imbalance, the green arrows represent the links with cell apoptosis, and the orange arrows represent the links with immune responses
Paper: The accelerated aging model reveals critical mechanisms of late-onset Parkinson’s disease. Shiyan Li, et al. BioData Min. 2020;13:4. PMC7288517, F6
Pathway figure: Mechanisms of accelerated aging triggering PD
